Regulon: NtrC regulon
Organism: Desulfuromonas acetoxidans DSM 684
Source: RegPrecise 3
Regulator type: Transcription factor
Regulation mode: activator (repressor)
Size: 8 genes in 5 operons
Method: comparative genomics reconstruction; positions are relative to the first gene's start codon
Biological process: Nitrogen assimilation
Effector: Phosphorylated NtrB, signal histidine kinase
Regulator family: Fis
Regulator locus tag: Dace_0520
Regulog: NtrC - Desulfuromonadales

Regulated operons:
- amtB. Site: TGCCCGTTTTTCAGGCA at -219 (score 4.9). Genes: amtB (Dace_1145): Ammonium transporter.
- gdhA. Site: TGTTTATAAAATGTGCA at -126 (score 4.6). Genes: gdhA (Dace_2426): NADP-specific glutamate dehydrogenase (EC 1.4.1.4).
- nifR-ntrB-ntrC. Site: TGCCTAAATAATGAGCA at -10 (score 5.1). Genes: nifR (Dace_0518): Predicted oxidoreductase, FAD binding; ntrB (Dace_0519): Nitrogen regulation protein NR(II) (EC 2.7.3.-); ntrC (Dace_0520): Nitrogen regulation protein NR(I), Fis family.
- glnB-glnA. Sites: TGCTTAAAATGTCAGCA at -254 (score 4.3); TGAGTAAATAATGTGCA at -222 (score 4.1). Genes: glnB (Dace_1046): Nitrogen regulatory protein P-II; glnA (Dace_1045): Glutamine synthetase type I (EC 6.3.1.2).
- nifEN. Site: TGCTTAAACTTTGAGCA at -310 (score 4.5). Genes: nifEN (Dace_0726): Nitrogenase FeMo-cofactor scaffold and assembly protein.
